tcp1 (ZFIN:ZDB-GENE-990714-24)
Organism: Danio rerio
Type: Gene Ontology causal activity model

Annotated activities:
- tcp1 acts causally upstream of or within Kupffer's vesicle development [PMID 20080638]